TXN: pathway-derived functional interactions
Reactome functional interaction network. Organism: Homo sapiens.

TXN acts on [activation] PTPN1.
TXN acts on [catalysis, shared input] EP300, FOXO4.
TXN is acted on by [activation, shared input] TRAF2.
TXN is acted on by [activation] MINK1, TNF, TNFRSF1A, TRADD.
TXN is acted on by [catalysis] MSRA, MSRB1, MSRB2, MSRB3, PRDX1, PRDX2, PRDX5, RRM1, RRM2, RRM2B, TXNRD1.
TXN is acted on by [expression control] JUN.
TXN is functionally linked, without direction, to [same complex] MAP3K5.
TXN is functionally linked, without direction, to [shared input] TRAF6.
TXN is inhibited by (-) [inhibition, same complex, shared input] TXNIP.